Ligand: BMS-986470
Type: synthetic organic

Targets:
WIZ zinc finger [WIZ] (binding; pEC50 14.0; human; Degrader)
zinc finger and BTB domain containing 7A [ZBTB7A] (binding; pEC50 14.0; human)